Pathway: riboflavin biosynthesis
Organism: Salmonella gallinarum (strain 287/91 / NCTC 13346)

Class: Cofactor biosynthesis

Sub-pathway: 2-hydroxy-3-oxobutyl phosphate from D-ribulose 5-phosphate
Step 1 of 1: 3,4-dihydroxy-2-butanone 4-phosphate synthase, gene ribB (SG3091), UniProt B5REF3, EC 4.1.99.12
  D-ribulose 5-phosphate = (2S)-2-hydroxy-3-oxobutyl phosphate + formate + H(+) [RHEA:18457]
  Cofactors: Mg(2+), Mn(2+)
  Evidence for the pathway: by sequence model

Sub-pathway: riboflavin from 2-hydroxy-3-oxobutyl phosphate and 5-amino-6-(D-ribitylamino)uracil
Step 1 of 2: 6,7-dimethyl-8-ribityllumazine synthase, gene ribH (SG0428), UniProt B5R6R8, EC 2.5.1.78
  (2S)-2-hydroxy-3-oxobutyl phosphate + 5-amino-6-(D-ribitylamino)uracil = 6,7-dimethyl-8-(1-D-ribityl)lumazine + phosphate + 2 H2O + H(+) [RHEA:26152]
  Evidence for the pathway: by sequence model
